Casini2022 - genome scale metabolic model (iMTD22IC) of Methanothermobacter thermautotrophicus Delta H (BioModels MODEL2211290001): Methanogenesis: CO2 reduction to methane
Organism: Methanothermobacter thermautotrophicus str. Delta H
10 reactions and 43 genes.

1. Ftr: Formylmethanofuran: H4MPT formyltransferase, EC 2.3.1.101
   Formylmethanofuran A + 5,6,7,8-Tetrahydromethanopterin, tetrahydromethanopterin, THMPT + Intracellular proton, H+_c ⇌ Methanofuran A + 5-Formyl-H4MPT, 5-Formyl-5,6,7,8-tetrahydromethanopterin  (cytosol)
   Genes: ISG35_06000

2. Mch: Methenyl-H4MPT cyclohydrolase, EC 3.5.4.27
   5-Formyl-H4MPT, 5-Formyl-5,6,7,8-tetrahydromethanopterin + Intracellular proton, H+_c ⇌ 5,10-Methenyltetrahydromethanopterin + water  (cytosol)
   Genes: ISG35_03610

3. Mtd: F420-dependent methylene-H4MPT dehydrogenase; synthesis, regulated by nickel, EC 1.5.98.1
   5,10-Methenyltetrahydromethanopterin + reduced coenzyme F420 (8-hydroxy-5-deazaflavin) ⇌ 5,10-Methylenetetrahydromethanopterin + oxidized coenzyme F420 (8-hydroxy-5-deazaflavin) + 2 Intracellular proton, H+_c  (cytosol)
   Genes: ISG35_06985

4. Mer: F420-dependent methylene-H4MPT reductase, EC 1.5.98.2
   5,10-Methylenetetrahydromethanopterin + reduced coenzyme F420 (8-hydroxy-5-deazaflavin) ⇌ 5-Methyl-H4MPT, 5-Methyl-5,6,7,8-tetrahydromethanopterin + oxidized coenzyme F420 (8-hydroxy-5-deazaflavin) + Intracellular proton, H+_c  (cytosol)
   Genes: ISG35_08415

5. FwdA-DFGH: Tungsten-dependent formyl-MFR dehydrogenase; formed constitutively, FwdA/FmdBCE: Molybdenum-dependent formyl-MFR, dehydrogenase; formed only in the presence of molybdate, involving DNA-binding protein Tfx, EC 1.2.7.12
   carbon dioxide + Methanofuran A + reduced ferredoxin + Intracellular proton, H+_c → Formylmethanofuran A + oxidized ferredoxin + water  (cytosol)
   Genes: (ISG35_07430 and ISG35_07435 and ISG35_07440 and ISG35_07445 and ISG35_07450 and ISG35_07455 and ISG35_07460) or (ISG35_07450 and ISG35_04325 and ISG35_04330 and ISG35_04335)

6. CODH/ACS or CdhABCDE: carbon monoxide dehydrogenase acetyl CoA synthase 2 1 of 2, EC 1.2.7.4
   carbon dioxide + reduced ferredoxin + 3 Intracellular proton, H+_c ⇌ carbon monoxide + oxidized ferredoxin + water  (cytosol)
   Genes: ISG35_08190 and ISG35_08195 and ISG35_08200 and ISG35_08215 and ISG35_08210 and ISG35_08220 and ISG35_08205

7. CO-methylating acetyl-CoA synthase/CODH/ACS or CdhABCDE: carbon monoxide dehydrogenase acetyl CoA synthase 2 2 of 2, EC 2.3.1.169
   Coenzyme A, CoA-SH + carbon monoxide + 5-Methyl-H4MPT, 5-Methyl-5,6,7,8-tetrahydromethanopterin ⇌ Acetyl-CoA + 5,6,7,8-Tetrahydromethanopterin, tetrahydromethanopterin, THMPT + Intracellular proton, H+_c  (cytosol)
   Genes: ISG35_08190 and ISG35_08195 and ISG35_08200 and ISG35_08215 and ISG35_08210 and ISG35_08220 and ISG35_08205

8. CODH/ACS or CdhABCDE: carbon monoxide dehydrogenase acetyl CoA synthase (the CO not released), EC 1.2.7.4
   carbon dioxide + Coenzyme A, CoA-SH + reduced ferredoxin + 2 Intracellular proton, H+_c + 5-Methyl-H4MPT, 5-Methyl-5,6,7,8-tetrahydromethanopterin ⇌ Acetyl-CoA + oxidized ferredoxin + water + 5,6,7,8-Tetrahydromethanopterin, tetrahydromethanopterin, THMPT  (cytosol)
   Genes: ISG35_08190 and ISG35_08195 and ISG35_08200 and ISG35_08215 and ISG35_08210 and ISG35_08220 and ISG35_08205

9. MtrA-H:Methyl-H4MPT:coenzymeMmethyltransferase; membrane-associated; Na+-dependent, EC 2.1.1.86
   5-Methyl-H4MPT, 5-Methyl-5,6,7,8-tetrahydromethanopterin [cytosol] + coenzyme M, 2-mercaptoethanesulfonate, 2-mercaptoethanesulphonic acid [cytosol] + 2 Sodium cation, Na+_c [cytosol] ⇌ 5,6,7,8-Tetrahydromethanopterin, tetrahydromethanopterin, THMPT [cytosol] + methyl coenzyme M [cytosol] + 2 Sodium cation, Na+_e [extracellular]
   Genes: ISG35_05495 and ISG35_05500 and ISG35_05505 and ISG35_05510 and ISG35_05515 and ISG35_05520 and ISG35_05525 and ISG35_05530 and ISG35_05035

10. McrAGCDB/MrtAGDB: Methyl-coenzyme Mreductase isoenzyme I; contains 5 posttranslationalmodifications, MrtABG: methyl-CoM:CoB S-(2-sulfoethyl)thiotransferase isoenzyme II; contains 5 posttranslational modifications, EC 2.8.4.1
   coenzyme B, HTP + methyl coenzyme M → CoB-CoM heterodisulfide, Coenzyme M-HTP heterodisulfide, CoM-S-S-CoB, Coenzyme M 7-mercaptoheptanoylthreonine-phosphate heterodisulfide + methane  (cytosol)
   Genes: ((ISG35_05535 and ISG35_05540 and ISG35_05545 and ISG35_05550 and ISG35_05555) or (ISG35_05360 and ISG35_05365 and ISG35_05370 and ISG35_05375 and ISG35_05610)) and ISG35_00665 and ISG35_02100 and ISG35_04800

Genes: ISG35_06000, ISG35_07430, ISG35_07435, ISG35_07440, ISG35_07445, ISG35_07450, ISG35_07455, ISG35_07460, ISG35_04325, ISG35_04330, ISG35_04335, ISG35_03610, ISG35_06985, ISG35_08415, ISG35_05495, ISG35_05500, ISG35_05505, ISG35_05510, ISG35_05515, ISG35_05520, ISG35_05525, ISG35_05530, ISG35_05035, ISG35_05535, ISG35_05540, ISG35_05545, ISG35_05550, ISG35_05555, ISG35_05360, ISG35_05365, ISG35_05370, ISG35_05375, ISG35_05610, ISG35_00665, ISG35_02100, ISG35_04800, ISG35_08190, ISG35_08195, ISG35_08200, ISG35_08215, ISG35_08210, ISG35_08220, ISG35_08205